Akt2
Rattus norvegicus, iPTMnet

Note: the organism is that of the substrates

Substrates (phosphorylation sites) (2):
- Acly (ATP citrate lyase): S454 (SIGNOR); PMID 12107176
- Khsrp (KH-type splicing regulatory protein): S194 (SIGNOR); PMID 17177604
